Curated chemical-gene interactions, Comparative Toxicogenomics Database
Organism: organism not stated

The compound binds to protein:
- AHR (PMID 15882963)

Compound: Indigo Carmine (MeSH D007203)
